Text mining of the figure suggests these Mus musculus genes: H2-S, Cbs, Arl13b

Caption: The biological production of H2S in the kidney is mediated by the transsulfuration pathway. CSE and CBS generate H2S by using L-cysteine and homocysteine as substrates. PAG and CBS are inhibitor of CSE and CBS respectively, and NaHS is the exogenous H2S donor. H2S elongates primary cilia by activating ERK with concomitant upregulation of Sec10 and Arl13b. H2S, hydrogen sulfide; CBS cystathionine β-synthase; CSE, cystathionine γ-lyase; HA, hydroxylamine; PAG, propargylglycine.
Paper: Hydrogen sulfide, a gaseous signaling molecule, elongates primary cilia on kidney tubular epithelial cells by activating extracellular signal-regulated kinase. Sang Jun Han, et al. Korean J Physiol Pharmacol. 2021 Nov 1;25(6):593-601. PMC8552824, F6
Pathway figure: The proposed mechanisms for H2S-mediated primary cilia elongation
